Ortholog: solute carrier family 39 (zinc transporter), member 11
KEGG ortholog K14717
Symbol: SLC39A11, ZIP11

Pathways:
* Alzheimer disease (map05010)
* Parkinson disease (map05012)

Functional classification:
* KEGG Orthology (KO) > Brite Hierarchies > Protein families: signaling and cellular processes > Transporters
* Transporters > Solute carrier family (SLC) > SLC39: Metal ion transporter

Genes in model organisms:
* Homo sapiens (human): SLC39A11
* Mus musculus (house mouse): Slc39a11
* Drosophila melanogaster (fruit fly): Zip48C
* Caenorhabditis elegans (nematode): zipt-11
* Rattus norvegicus (rat): Slc39a11
* Danio rerio (zebrafish): slc39a11

Cross-references:
* TC: 2.A.5.5.2

References:
* Yu Y et al. Characterization of the GufA subfamily member SLC39A11/Zip11 as a zinc transporter. J Nutr Biochem 24:1697-708 (2013) doi:10.1016/j.jnutbio.2013.02.010
